Palonosetron
Homo sapiens, Comparative Toxicogenomics Database, MeSH D000077924

Palonosetron results in decreased activity of protein:
- KCNH2 (PMID 28551711)
